HUWE1: innate immunity interactions
Curated in InnateDB. Organism: Homo sapiens.

- HUWE1 interacts with POLR2F (transcriptional regulation; HUWE1 dna). chromatin immunoprecipitation assay, lymphocyte, Burkitt lymphoma cell line, PMID 23994473